Type: protein
Organism: Homo sapiens

Curated causal relations that act on it:
1. (R)-noradrenaline (small molecule) up-regulates the activity of [this protein] by chemical activation.
  Evidence (PMID 9605427; Homo sapiens, HEK-293 cell): AR agonists stimulated binding of [35S]GTPgS to HEK 293 cell membranes containing the human a2a, a2b, or a2c ARs (Fig. 6). EPI and NE were full agonists; clonidine and oxymetazoline were partial agonists, while antagonists (e.g. rauwolscine, 5 mM) did not stimulate [35S]GTPgS incorporation (Table 3). Although a few agonists showed a great deal of selectivity for a single receptor subtype, the rank order of agonist potency for selected compounds at the human receptors (Table 3) was: a2a: Dexmedetomidine . guanabenz . UK-14304 .clonidine . ST-91 . NE a2b: Dexmedetomidine . clonidine . guanabenz . NE .ST-91 . UK-14304 a2c: Dexmedetomidine . NE . UK-14304 . ST-91 $ clonidine .. guanabenz
  Evidence (PMID 31160049; Homo sapiens, HEK-293A cell; Ligand-GPCR dataset): Here we systematically quantified ligand-induced interactions between 148 GPCRs and all 11 unique G alpha subunit C-termini. For each receptor, we probed chimeric G alpha subunit activation via a transforming growth factor-alpha (TGF alpha) shedding response in HEK293 cells lacking endogenous Gq/11- and G12/13- signaling.   We defined positive coupling if any member of the subfamily scored LogRAi ≥ -1 and negative coupling if all of the members scored LogRAi < -1 (Figure 3A-B). ROC analysis gives AUC = 0.78 (Figure S4A) when considering high-confidence known coupling data and suggested a threshold of LogRAi ≥ -1.0 for defining true couplings.   The score associated to this interaction has a LogRAi ≥ -1.0.
2. Guanabenz (chemical) up-regulates the activity of [this protein] by chemical activation.
  Evidence (PMID 9605427; Homo sapiens, HEK-293 cell): AR agonists stimulated binding of [35S]GTPgS to HEK 293 cell membranes containing the human a2a, a2b, or a2c ARs (Fig. 6). EPI and NE were full agonists; clonidine and oxymetazoline were partial agonists, while antagonists (e.g. rauwolscine, 5 mM) did not stimulate [35S]GTPgS incorporation (Table 3). Although a few agonists showed a great deal of selectivity for a single receptor subtype, the rank order of agonist potency for selected compounds at the human receptors (Table 3) was: a2a: Dexmedetomidine . guanabenz . UK-14304 .clonidine . ST-91 . NE a2b: Dexmedetomidine . clonidine . guanabenz . NE .ST-91 . UK-14304 a2c: Dexmedetomidine . NE . UK-14304 . ST-91 $ clonidine .. guanabenz
3. Guanfacine (chemical) up-regulates the activity of [this protein] by chemical activation.
  Evidence (PMID 9605427; Homo sapiens): AR agonists stimulated binding of [35S]GTPgS to HEK 293 cell membranes containing the human a2a, a2b, or a2c ARs (Fig. 6). EPI and NE were full agonists; clonidine and oxymetazoline were partial agonists, while antagonists (e.g. rauwolscine, 5 mM) did not stimulate [35S]GTPgS incorporation (Table 3). Although a few agonists showed a great deal of selectivity for a single receptor subtype, the rank order of agonist potency for selected compounds at the human receptors (Table 3) was: a2a: Dexmedetomidine . guanabenz . UK-14304 .clonidine . ST-91 . NE a2b: Dexmedetomidine . clonidine . guanabenz . NE .ST-91 . UK-14304 a2c: Dexmedetomidine . NE . UK-14304 . ST-91 $ clonidine .. guanabenz
4. N-(2,6-dimethylphenyl)-5,6-dihydro-4H-1,3-thiazin-2-amine (chemical) up-regulates the activity of [this protein] by chemical activation.
  Evidence (PMID 9605427; Homo sapiens, HEK-293 cell): AR agonists stimulated binding of [35S]GTPgS to HEK 293 cell membranes containing the human a2a, a2b, or a2c ARs (Fig. 6). EPI and NE were full agonists; clonidine and oxymetazoline were partial agonists, while antagonists (e.g. rauwolscine, 5 mM) did not stimulate [35S]GTPgS incorporation (Table 3). Although a few agonists showed a great deal of selectivity for a single receptor subtype, the rank order of agonist potency for selected compounds at the human receptors (Table 3) was: a2a: Dexmedetomidine . guanabenz . UK-14304 .clonidine . ST-91 . NE a2b: Dexmedetomidine . clonidine . guanabenz . NE .ST-91 . UK-14304 a2c: Dexmedetomidine . NE . UK-14304 . ST-91 $ clonidine .. guanabenz
5. apraclonidine (chemical) up-regulates the activity of [this protein] by chemical activation.
  Evidence (PMID 8784451; in vitro): we describe full details of our studies with 2-[(5-methylbenz-1-ox-4-azin-6-yl)imino]imidazoline (AGN 193080, 3), a potent, selective α2 adrenoceptor agonist that does not cross the blood−brain barrier.
6. brimonidine (chemical) up-regulates the activity of [this protein] by chemical activation.
  Evidence (PMID 9605427; Homo sapiens): AR agonists stimulated binding of [35S]GTPgS to HEK 293 cell membranes containing the human a2a, a2b, or a2c ARs (Fig. 6). EPI and NE were full agonists; clonidine and oxymetazoline were partial agonists, while antagonists (e.g. rauwolscine, 5 mM) did not stimulate [35S]GTPgS incorporation (Table 3). Although a few agonists showed a great deal of selectivity for a single receptor subtype, the rank order of agonist potency for selected compounds at the human receptors (Table 3) was: a2a: Dexmedetomidine . guanabenz . UK-14304 .clonidine . ST-91 . NE a2b: Dexmedetomidine . clonidine . guanabenz . NE .ST-91 . UK-14304 a2c: Dexmedetomidine . NE . UK-14304 . ST-91 $ clonidine .. guanabenz
7. clonidine (chemical) up-regulates the activity of [this protein] by chemical activation.
  Evidence (PMID 9605427; Homo sapiens, HEK-293 cell): AR agonists stimulated binding of [35S]GTPgS to HEK 293 cell membranes containing the human a2a, a2b, or a2c ARs (Fig. 6). EPI and NE were full agonists; clonidine and oxymetazoline were partial agonists, while antagonists (e.g. rauwolscine, 5 mM) did not stimulate [35S]GTPgS incorporation (Table 3). Although a few agonists showed a great deal of selectivity for a single receptor subtype, the rank order of agonist potency for selected compounds at the human receptors (Table 3) was: a2a: Dexmedetomidine . guanabenz . UK-14304 .clonidine . ST-91 . NE a2b: Dexmedetomidine . clonidine . guanabenz . NE .ST-91 . UK-14304 a2c: Dexmedetomidine . NE . UK-14304 . ST-91 $ clonidine .. guanabenz
8. dexmedetomidine (chemical) up-regulates the activity of [this protein] by chemical activation.
  Evidence (PMID 9605427; Homo sapiens, HEK-293 cell): AR agonists stimulated binding of [35S]GTPgS to HEK 293 cell membranes containing the human a2a, a2b, or a2c ARs (Fig. 6). EPI and NE were full agonists; clonidine and oxymetazoline were partial agonists, while antagonists (e.g. rauwolscine, 5 mM) did not stimulate [35S]GTPgS incorporation (Table 3). Although a few agonists showed a great deal of selectivity for a single receptor subtype, the rank order of agonist potency for selected compounds at the human receptors (Table 3) was: a2a: Dexmedetomidine . guanabenz . UK-14304 .clonidine . ST-91 . NE a2b: Dexmedetomidine . clonidine . guanabenz . NE .ST-91 . UK-14304 a2c: Dexmedetomidine . NE . UK-14304 . ST-91 $ clonidine .. guanabenz
9. lofexidine (chemical) up-regulates the activity of [this protein] by chemical activation.
  Evidence (PMID 22341244; Cricetulus longicaudatus, CHO cell): Lofexidine was selected because its scaffold is similar to that of the imidazolines of the present study and, as emerged from our functional study (Table 2), it displayed significant α2A- and α2C-AR agonism.
10. oxymetazoline (chemical) up-regulates the activity of [this protein] by chemical activation.
  Evidence (PMID 9605427; Homo sapiens, HEK-293 cell): AR agonists stimulated binding of [35S]GTPgS to HEK 293 cell membranes containing the human a2a, a2b, or a2c ARs (Fig. 6). EPI and NE were full agonists; clonidine and oxymetazoline were partial agonists, while antagonists (e.g. rauwolscine, 5 mM) did not stimulate [35S]GTPgS incorporation (Table 3). Although a few agonists showed a great deal of selectivity for a single receptor subtype, the rank order of agonist potency for selected compounds at the human receptors (Table 3) was: a2a: Dexmedetomidine . guanabenz . UK-14304 .clonidine . ST-91 . NE a2b: Dexmedetomidine . clonidine . guanabenz . NE .ST-91 . UK-14304 a2c: Dexmedetomidine . NE . UK-14304 . ST-91 $ clonidine .. guanabenz
11. lurasidone (chemical) down-regulates the activity of [this protein] by chemical inhibition.
  Evidence (PMID 20404009; Cricetulus longicaudatus, CHO cell): Lurasidone was found to have potent binding affinity for dopamine D2, 5-hydroxytryptamine 2A (5-HT2A), 5-HT7, 5-HT1A, and noradrenaline 2C receptors.
12. tolazoline (chemical) down-regulates the activity of [this protein] by chemical inhibition.
  Evidence (PMID 9605427; Homo sapiens): AR agonists stimulated binding of [35S]GTPgS to HEK 293 cell membranes containing the human a2a, a2b, or a2c ARs (Fig. 6). EPI and NE were full agonists; clonidine and oxymetazoline were partial agonists, while antagonists (e.g. rauwolscine, 5 mM) did not stimulate [35S]GTPgS incorporation (Table 3). Although a few agonists showed a great deal of selectivity for a single receptor subtype, the rank order of agonist potency for selected compounds at the human receptors (Table 3) was: a2a: Dexmedetomidine . guanabenz . UK-14304 .clonidine . ST-91 . NE a2b: Dexmedetomidine . clonidine . guanabenz . NE .ST-91 . UK-14304 a2c: Dexmedetomidine . NE . UK-14304 . ST-91 $ clonidine .. guanabenz

Regulated entity: ADRA2C
Identifier: P18825
Protein name: Alpha-2C adrenergic receptor